# Eplerenone Action Pathway (Old) (SMP0000135, PW000344)

Organism: Homo sapiens
Category: Metabolite Pathway / Drug Action

## Description
Eplerenone is a potassium-sparing diuretic. It acts by competing with aldosterone for its receptor inside the principal cells of the late distal tubule and collecting tubule. Aldosterone increases sodium reabsorption and potassium excretion by up-regulating the expression of basolateral sodium-potassium ATPases as well as luminal (apical) sodium and potassium channels. Sodium in the nephron lumen enters the principal cells through the luminal sodium channels, where it is then actively pumped out into the interstitium by sodium-potassium ATPases. This causes the interstitium to become hyperosmotic and establishes an osmotic gradient, facilitating water reabsorption through aquaporin channels. On the other hand, potassium is actively pumped from the interstitium into the principle cell. It then diffuses from inside the cell into the nephron lumen via potassium channel, driven by an electrochemical gradient established by sodium leaving the lumen. Potassium entering the nephron lumen is subsequently excreted in the urine. Eplerenone inhibits sodium and water reabsorption as well as potassium excretion by blocking the actions of aldosterone as described above.

## Steps
1. Transport: L-Cysteine [Extracellular Space] => L-Cysteine [Cytosol]; transporter: Neutral and basic amino acid transport protein rBAT/B(0,+)-type amino acid transporter 1 (SLC3A1, SLC7A9)
2. Transport: Organic Anion [Cytosol] => Organic Anion [Extracellular Space]; transporter: Solute carrier family 22 member 6 (SLC22A6)
3. Transport: Chloride ion [Cytosol] + Potassium [Cytosol] => Chloride ion [Extracellular Space] + Potassium [Extracellular Space]; transporter: Solute carrier family 12 member 6 (SLC12A6)
4. Transport: Sodium [Extracellular Space] + 2 Chloride ion [Extracellular Space] + Potassium [Extracellular Space] => 2 Chloride ion [Cytosol] + Potassium [Cytosol] + Sodium [Cytosol]; transporter: Solute carrier family 12 member 1 (SLC12A1)
5. Transport: Sodium [Extracellular Space] + Chloride ion [Extracellular Space] => Chloride ion [Cytosol] + Sodium [Cytosol]; transporter: Solute carrier family 12 member 3 (SLC12A3)
6. Transport: Chloride ion [Cytosol] => Chloride ion [Extracellular Space]; transporter: Chloride channel protein ClC-Ka (CLCNKA)
7. Transport: Imino acids [Extracellular Space] + Sodium [Extracellular Space] + Chloride ion [Extracellular Space] => Imino acids [Cytosol] + Chloride ion [Cytosol] + Sodium [Cytosol]; transporter: Sodium- and chloride-dependent transporter XTRP3 (SLC6A20)
8. Transport: 3 Sodium [Cytosol] + 2 Potassium [Extracellular Space] => 3 Sodium [Extracellular Space] + 2 Potassium [Cytosol]; transporter: Sodium/potassium ATPase (ATP1B2, ATP1A1, ATP1B1, FXYD2, ATP1A4, ATP1A2, ATP1B3, ATP1A3)
9. Transport: Organic Cation [Cytosol] => Organic Cation [Extracellular Space]; transporter: Solute carrier family 22 member 2 (SLC22A2)
10. Transport: Sodium [Extracellular Space] => Sodium [Cytosol]; transporter: Epithelial Sodium Channel (SCNN1G, SCNN1D, SCNN1B, SCNN1A)
11. Transport: Large Neutral Amino Acids [Cytosol] => Large Neutral Amino Acids [Extracellular Space]; transporter: SLC3A2/4F2hc Large neutral amino acids transporter small subunit 1 (SLC7A5, SLC3A2), SLC3A2/4F2hc Large neutral amino acids transporter small subunit 2 (SLC7A8, SLC3A2)
12. Transport: Sodium [Extracellular Space] + L-Amino acid [Extracellular Space] => L-Amino acid [Cytosol] + Sodium [Cytosol]; transporter: Excitatory amino acid transporter 3 (SLC1A1)
13. Transport: L-Amino acid [Cytosol] + Sodium [Cytosol] => Sodium [Extracellular Space] + L-Amino acid [Extracellular Space]; transporter: Sodium-coupled neutral amino acid transporter 4 (SLC38A4)
14. Transport: L-Amino acid [Cytosol] + Sodium [Cytosol] => Sodium [Extracellular Space] + L-Amino acid [Extracellular Space]; transporter: SLC3A2/4F2hc Y+L amino acid transporter 2 (SLC3A2, SLC7A6), SLC3A2/4F2hc Y+L amino acid transporter 1 (SLC7A7, SLC3A2)
15. Transport: Hydrogen carbonate [Extracellular Space] => Hydrogen carbonate [Cytosol]
16. Transport: Hydrogen carbonate [Cytosol] => Hydrogen carbonate [Extracellular Space]
17. Transport: Urea [Cytosol] => Urea [Extracellular Space]; transporter: Urea transporter 2 (SLC14A2)
18. Transport: Urea [Extracellular Space] => Urea [Cytosol]; transporter: Urea transporter 2 (SLC14A2)

## Regulation
Inhibition (-): Eplerenone [Nucleus]; Active Mineralocorticoid receptor (Homo sapiens)_Aldosterone (NR3C2) [Nucleus]; Eplerenone inhibition of Active Mineralocorticoid receptor

## Linked pathways
Eplerenone inhibition of Active Mineralocorticoid receptor; Transcription/Translation (SMP0000019) via Epithelial Sodium Channel, Sodium/potassium ATPase, Active Mineralocorticoid receptor (Homo sapiens)_Aldosterone

## Proteins
Sodium/potassium-transporting ATPase subunit alpha-3 (ATP1A3, P13637); Solute carrier family 22 member 2 (SLC22A2, O15244); ATPase, (Na+)/K+ transporting, beta 4 polypeptide (B7ZKV8); Chloride channel protein ClC-Ka (CLCNKA, P51800); Sodium/potassium-transporting ATPase subunit gamma (FXYD2, P54710); Large neutral amino acids transporter small subunit 2 (SLC7A8, Q9UHI5); Sodium/potassium-transporting ATPase subunit beta-3 (ATP1B3, P54709); Solute carrier family 12 member 6 (SLC12A6, Q9UHW9); Sodium- and chloride-dependent transporter XTRP3 (SLC6A20, Q9NP91); Solute carrier family 22 member 6 (SLC22A6, Q4U2R8); 4F2 cell-surface antigen heavy chain (SLC3A2, P08195); Y+L amino acid transporter 1 (SLC7A7, Q9UM01); Y+L amino acid transporter 2 (SLC7A6, Q92536); Sodium/potassium-transporting ATPase subunit beta-1 (ATP1B1, P05026); Amiloride-sensitive sodium channel subunit delta (SCNN1D, P51172); Solute carrier family 12 member 3 (SLC12A3, P55017); Amiloride-sensitive sodium channel subunit beta (SCNN1B, P51168); Sodium/potassium-transporting ATPase subunit beta-2 (ATP1B2, P14415); Excitatory amino acid transporter 3 (SLC1A1, P43005); Sodium/potassium-transporting ATPase subunit alpha-4 (ATP1A4, Q13733); Urea transporter 2 (SLC14A2, Q15849); Sodium/potassium-transporting ATPase subunit alpha-1 (ATP1A1, P05023); Sodium-coupled neutral amino acid transporter 4 (SLC38A4, Q969I6); Amiloride-sensitive sodium channel subunit alpha (SCNN1A, P37088); B(0,+)-type amino acid transporter 1 (SLC7A9, P82251); Neutral and basic amino acid transport protein rBAT (SLC3A1, Q07837); Large neutral amino acids transporter small subunit 1 (SLC7A5, Q01650); Mineralocorticoid receptor (NR3C2, P08235); Amiloride-sensitive sodium channel subunit gamma (SCNN1G, P51170); Sodium/potassium-transporting ATPase subunit alpha-2 (ATP1A2, P50993); Solute carrier family 12 member 1 (SLC12A1, Q13621)

## Metabolites
Aldosterone; Chloride ion; Eplerenone; Hydrogen carbonate; Imino acids; L-Amino acid; L-Cysteine; Large Neutral Amino Acids; Organic Anion; Organic Cation; Potassium; Sodium; Urea

## References
PMID 10653443, PMID 1092541, PMID 3037703, PMID 11518808, PMID 15815621, PMID 8812482, PMID 12112667, PMID 8528245, PMID 2430951, PMID 7536695